Organism: Homo sapiens
Source: scConnect, family

Members (2):
1. PHKG1, PHKG2

Category: Phosphorylase kinase (PHK) family